Curated chemical-gene interactions, Comparative Toxicogenomics Database
Organism: Rattus norvegicus

Interactions in context:
- the compound inhibits the reaction [Bleomycin results in increased expression of COL1A1 protein] (PMID 34758440)
- the compound inhibits the reaction [Bleomycin results in increased secretion of IL6 protein] (PMID 34758440)
- the compound inhibits the reaction [Bleomycin results in increased expression of TGFB1 protein] (PMID 34758440)
- the compound inhibits the reaction [Bleomycin results in increased secretion of TNF protein] (PMID 34758440)

Compound: 1-hydroxyalantolactone (MeSH C000599362)
